17beta-Carbomethoxyandrost-5-en-3beta-ol
KEGG compound C15405
Also called: 3beta-Hydroxyandrost-5-ene-17beta-carboxylic acid methyl ester

## Properties
Formula: C21H32O3
Exact mass: 332.2351
Mol weight: 332.477

## Cross-references
PubChem: 17396402
ChEBI: 79906
NIKKAJI: J1.243.718H
